RHEA:71059: L-leucine(out) + L-arginine(in) = L-leucine(in) + L-arginine(out)

Left side:
- L-leucine [L-leucine zwitterion] (outside): CHEBI:57427; formula C6H13NO2, charge 0; SMILES CC(C)C[C@H]([NH3+])C(=O)[O-]
- L-arginine [L-argininium(1+)] (inside): CHEBI:32682; formula C6H15N4O2, charge 1; SMILES NC(=[NH2+])NCCC[C@H]([NH3+])C(=O)[O-]
Right side:
- L-leucine [L-leucine zwitterion] (inside): CHEBI:57427; formula C6H13NO2, charge 0; SMILES CC(C)C[C@H]([NH3+])C(=O)[O-]
- L-arginine [L-argininium(1+)] (outside): CHEBI:32682; formula C6H15N4O2, charge 1; SMILES NC(=[NH2+])NCCC[C@H]([NH3+])C(=O)[O-]
Reaction SMILES (left to right): CC(C)C[C@H]([NH3+])C(=O)[O-].NC(=[NH2+])NCCC[C@H]([NH3+])C(=O)[O-]>>CC(C)C[C@H]([NH3+])C(=O)[O-].NC(=[NH2+])NCCC[C@H]([NH3+])C(=O)[O-]
Status: approved, transport across a membrane, chemically balanced.
Gene Ontology function: GO:0180009 broad specificity neutral L-amino acid:basic L-amino acid antiporter activity
Cross-references: Reactome R-HSA-379432.3

Enzymes curated in Swiss-Prot (4 proteins, 4 organisms):
- Homo sapiens (Human): SLC7A9, b(0,+)-type amino acid transporter 1 (P82251; physiological direction left-to-right; experimental; PMID:16825196, PMID:8663357)
- Mus musculus (Mouse): Slc7a9, b(0,+)-type amino acid transporter 1 (Q9QXA6; physiological direction left-to-right; by similarity)
- Oryctolagus cuniculus (Rabbit): SLC7A9, b(0,+)-type amino acid transporter 1 (Q9N1R6; physiological direction left-to-right; by similarity)
- Rattus norvegicus (Rat): Slc7a9, b(0,+)-type amino acid transporter 1 (P82252; physiological direction left-to-right; by similarity)

Literature: PMID:32494597, PMID:8663357
